stearate biosynthesis I (animals)

Source: MetaCyc pathway diagram

Processes:
1. coenzyme A + ATP + palmitate => diphosphate + palmitoyl-CoA + AMP
   catalysed by: long-chain-fatty-acid--CoA ligase 1; FATP-2 [peroxisomal membrane]
2. H+ + palmitoyl-CoA + malonyl-CoA => coenzyme A + 3-oxooctadecanoyl-CoA + CO2
   catalysed by: CGI-88 [endoplasmic reticulum]; long chain fatty acid elongase 6 [membrane]; long-chain 3-oxoacyl-CoA synthase
3. H+ + NADPH + 3-oxooctadecanoyl-CoA => (3R)-3-hydroxyoctadecanoyl-CoA + NADP+
   catalysed by: 3-oxo-acyl-CoA reductase [endoplasmic reticulum membrane]
4. (3R)-3-hydroxyoctadecanoyl-CoA => H2O + (2E)-octadec-2-enoyl-CoA
   catalysed by: 3-hydroxyacyl-CoA dehydrase [endoplasmic reticulum membrane]
5. (2E)-octadec-2-enoyl-CoA + H+ + NADPH => stearoyl-CoA + NADP+
   catalysed by: enoyl-CoA reductase [endoplasmic reticulum membrane]
6. H2O + stearoyl-CoA => coenzyme A + stearate + H+
   catalysed by: acyl-CoA thioesterase 4, proxisomal [peroxisome]; ZAP128 [mitochondrial matrix]; lauroyl-CoA thioesterase [multifunctional]; acyl-CoA thioesterase 1, cytosolic

Identifier: PWY-5972
